Reaction: H(+) + 6-pyruvoyl-5,6,7,8-tetrahydropterin + NADPH = NADP(+) + 6-(1'-Hydroxy-2'-oxopropyl)-tetrahydropterin
Mass and charge balanced.
Compounds:
- H(+) (MNXM1; mnx:PROTON), H, charge 1, SMILES [H+]
- 6-pyruvoyl-5,6,7,8-tetrahydropterin (MNXM722720; chebi:136564), C9H11N5O3, charge 0, SMILES CC(=O)C(=O)[C@H]1CNC2=C(N1)C(=O)NC(N)=N2
- NADPH (MNXM738702; chebi:57783), C21H26N7O17P3, charge -4, SMILES NC(=O)C1=CN([C@@H]2O[C@H](COP(=O)([O-])OP(=O)([O-])OC[C@H]3O[C@@H](N4C=NC5=C4N=CN=C5N)[C@H](OP(=O)([O-])[O-])[C@@H]3O)[C@@H](O)[C@H]2O)C=CC1
- NADP(+) (MNXM5; chebi:58349), C21H25N7O17P3, charge -3, SMILES NC(=O)C1=CC=C[N+]([C@@H]2O[C@H](COP(=O)([O-])OP(=O)([O-])OC[C@H]3O[C@@H](N4C=NC5=C4N=CN=C5N)[C@H](OP(=O)([O-])[O-])[C@@H]3O)[C@@H](O)[C@H]2O)=C1
- 6-(1'-Hydroxy-2'-oxopropyl)-tetrahydropterin (MNXM814666; keggC:C21640), C9H13N5O3, charge 0, SMILES CC(=O)[C@H](O)C1CNC2=C(N1)C(=O)NC(N)=N2

The same reaction in each source database:
- KEGG: 6-(1'-Hydroxy-2'-oxopropyl)-tetrahydropterin + NADP+ <=> 6-Pyruvoyltetrahydropterin + NADPH + H+

Names: 6-(1'-hydroxy-2'-oxopropyl)-tetrahydropterin:NADP+ oxidoreductase; sepiapterin reductase (L-erythro-7,8-dihydrobiopterin forming); 3alpha-hydroxysteroid dehydrogenase (Re-specific)
EC numbers: 1.1.1.153 (sepiapterin reductase (L-erythro-7,8-dihydrobiopterin forming)); 1.1.1.213 (3alpha-hydroxysteroid dehydrogenase (Re-specific))
Source identifiers: KEGG R11763
MetaNetX MNXR163476
